Pathway figure: Species-Specific Transcriptional Regulation of Genes Involved in Nitric Oxide Production and Arginine Metabolism in Macrophages
Paper: Species-Specific Transcriptional Regulation of Genes Involved in Nitric Oxide Production and Arginine Metabolism in Macrophages. Rachel Young, et al. Immunohorizons. 2018 Jan 1;2(1):27-37. PMC6245571, F2
Possible Homo sapiens genes, matched automatically to the figure's text: SLC7A1, SLC3A2, ARG1, ARG2, TASL, SPR, PTS, ASS1, OTC, OAT, GCH1, ASL

Caption: Arginine is transported into mammalian macrophages by amino acid transporters (SLC7A1/7A2/7A5/7A7, SLC3A2), then metabolized by either inducible NO synthase (iNOS) into NO and citrulline, or arginase into ornithine and urea. Citrulline can feed back into arginine synthesis via ASS1 and inducible ASL. Citrulline, polyamines or proline and glutamate can be generated from ornithine via ornithine transcarbamylase (OTC), ornithine decarboxylase (ODC) or ornithine aminotransferase (OAT), respectively. The iNOS cofactor, THB, is generated by GTP via GCH1, PTS, and SPR respectively, and is a rate-limiting step in the production of NO.
